Equation: L-galactono-1,4-lactone + O2 = L-ascorbate + H2O2 + H(+)
Left side:
- L-galactono-1,4-lactone: CHEBI:17464; formula C6H10O6, charge 0; SMILES O=C1O[C@H]([C@@H](O)CO)[C@@H](O)[C@@H]1O
- O2 [dioxygen]: CHEBI:15379; formula O2, charge 0; SMILES O=O
Right side:
- L-ascorbate: CHEBI:38290; formula C6H7O6, charge -1; SMILES O=C1O[C@H]([C@@H](O)CO)C([O-])=C1O
- H2O2 [hydrogen peroxide]: CHEBI:16240; formula H2O2, charge 0; SMILES OO
- H(+) [hydron]: CHEBI:15378; formula H, charge 1; SMILES [H+]
Reaction SMILES (left to right): [H][C@]1([C@@H](O)CO)OC(=O)[C@@H](O)[C@@H]1O.O=O>>[H][C@]1([C@@H](O)CO)OC(=O)C(O)=C1[O-].[H]OO[H].[H+]
Status: approved, chemically balanced.

Enzymes curated in Swiss-Prot (1 proteins, 1 organisms):
- Candida albicans (strain SC5314 / ATCC MYA-2876) (Yeast): ALO1 (O93852; physiological direction right-to-left; experimental; PMID:7957197)

Literature: PMID:7957197, PMID:6754380

Enzyme classification: EC 1.3.3.12, L-galactonolactone oxidase
Gene Ontology function: GO:0050024 L-galactonolactone oxidase activity
Cross-references: MetaCyc 1.3.3.12-RXN; KEGG R00643
Rhea entry RHEA:20617.
